Lipopolysaccharide Biosynthesis,  Recycling in Escherichia coli B str. REL606
Subsystem of iECB_1328, a genome-scale metabolic model of Escherichia coli B str. REL606. It holds 6 reactions and 3 genes.

1. Glucosyltransferase I LPS R1 core synthesis
   R1 glucosyl inner core oligosaccharide lipid A with laurate + UDPglucose → R1 glucosyl glucosyl inner core oligosaccharide lipid A with laurate + H+ + UDP  (cytosol)
   Genes: waaV [ECB_03480]
   MetaNetX MNXR143135

2. Galactosyltransferase II  LPS R1 core synthesis
   R1 galactosyl glucosyl glucosyl glucosyl inner core oligosaccharide lipid A with laurate + UDPgalactose → Core oligosaccharide lipid A with laurate + H+ + UDP  (cytosol)
   Genes: waaW [ECB_03481]
   MetaNetX MNXR100007

3. LPS heptose kinase II  LPS core synthesis
   ATP + Heptosyl phospho heptosyl heptosyl kdo2 lipidA with laurate → ADP + H+ + R1 inner core oligosaccharide lipid A E coli with laurate  (cytosol)
   Genes: waaY [ECB_03482]
   MetaNetX MNXR100601

4. LPS heptose kinase II  LPS core synthesis
   ATP + Heptosyl-phospho-heptosyl-heptosyl-kdo2-lipidA → ADP + H+ + R1 inner core oligosaccharide lipid A E coli  (cytosol)
   Genes: waaY [ECB_03482]
   MetaNetX MNXR138513

5. Glucosyltransferase I LPS R1 core synthesis
   R1 glucosyl inner core oligosaccharide lipid A + UDPglucose → R1 glucosyl glucosyl inner core oligosaccharide lipid A + H+ + UDP  (cytosol)
   Genes: waaV [ECB_03480]
   MetaNetX MNXR143134

6. Galactosyltransferase II  LPS R1 core synthesis
   R1 galactosyl glucosyl glucosyl glucosyl inner core oligosaccharide lipid A + UDPgalactose → Core oligosaccharide lipid A + H+ + UDP  (cytosol)
   Genes: waaW [ECB_03481]
   MetaNetX MNXR100005